ATG3 (ATG3 autophagy related 3 homolog (S. cerevisiae))
Signalling relations curated in SPIKE. Organism: Homo sapiens.

- Upstream: Atg5/12 activates (+) ATG3 by physical interaction. Atg5-Atg12 complex acts as an E3, Atg3 acts like an E2 in a ubiquitin like mechanism conjugating Atg8 and PE [Hanada 2007, PMID 17986448]
- Upstream: ATG7 activates (+) ATG3 by physical interaction. Atg7 functions as E1 and Atg3 functions as E2 in a ubiquitin like pathway conjugating LC3 and PE [Tanida 2002, PMID 11825910]
- Upstream: ATG7 activates (+) the regulation of the regulation of MAP1LC3B by PE by ATG3, acting on ATG3 [Tanida 2002, PMID 11825910]
- Upstream: CFLAR inhibits (-) ATG3 by physical interaction [Lee 2009, PMID 19838173]
- Downstream: ATG3 activates (+) the regulation of MAP1LC3B by PE, acting on PE [Tanida 2002, PMID 11825910] [Ichimura 2000, PMID 11100732]
- Downstream: ATG3 activates (+) MAP1LC3B [Yamada 2007, PMID 17227760] [Ichimura 2000, PMID 11100732] [Ohsumi 2001, PMID 11265251] [Tanida 2002, PMID 11825910]
- Downstream: ATG3 activates (+) the regulation of ATG3 by ATG7, acting on PE [Ichimura 2000, PMID 11100732] [Tanida 2002, PMID 11825910]
- Interacts with: GABARAP (Y2H) [PMID 16303767, 17145710, 20562859]; GABARAPL2 (Y2H) [PMID 16303767, 17145710, 17353931, 20562859]; AMBRA1 (IP) [PMID 20562859]; ATG12 (Y2H) [PMID 17145710, 17353931]; GABARAPL1 [PMID 20562859]; CCT3 (IP) [PMID 20562859]; OBSL1 (IP) [PMID 20562859]; MAP1LC3C [PMID 20562859]; MAP1LC3A [PMID 16303767, 20562859]; MAP1LC3B (Y2H) [PMID 17145710, 20562859]; CCT7 (IP) [PMID 20562859]; CCT2 (IP) [PMID 20562859]